Illustration of the two-site binding model for binding of four copies of Pep2 to the TreS tetramer
Crystal structure of the TreS:Pep2 complex, initiating α-glucan synthesis in the GlgE pathway of mycobacteria. Ali A. Kermani, et al. J Biol Chem. 2019 May 3;294(18):7348-7359. PMC6509496, F8

Illustration of the two-site binding model for binding of four copies of Pep2 to the TreS tetramer. Binding of the first copy of Pep2 at an unoccupied apical binding site (Site 1) is governed by Kd,1 and does not influence affinity for binding of the first copy at the opposite apex (Site 1′). Hence, Sites 1 and 1′ have identical dissociation constants. Binding of the second copy of Pep2 may encounter steric constraints imposed by the previously bound copy, and therefore, the affinity for binding the second copy, Kd,2, at Site 2 (or Site 2′) is different.
